# Pentalen-13-al
KEGG compound C19939

Properties
* Formula: C15H22O
* Exact mass: 218.1671
* Mol weight: 218.33

Reactions
* Pentalen-13-ol + 2 Reduced ferredoxin + 2 H+ + Oxygen <=> Pentalen-13-al + 2 Oxidized ferredoxin + 2 H2O (R09813, EC 1.14.15.32, 1.14.13.133)
* Pentalenene + 4 Reduced ferredoxin + 4 H+ + 2 Oxygen <=> Pentalen-13-al + 4 Oxidized ferredoxin + 3 H2O (R09814, EC 1.14.15.32)
* Pentalen-13-al <=> 1-Deoxypentalenate (R11315)

Pathways
* Sesquiterpenoid and triterpenoid biosynthesis (map00909)
* Biosynthesis of various antibiotics (map00998)
* Metabolic pathways (map01100)
* Biosynthesis of secondary metabolites (map01110)

Modules
* Pentalenolactone biosynthesis, farnesyl-PP => pentalenolactone (M00819)

Classification
* Lipids > PR  Prenol lipids > PR01 Isoprenoids > PR0103 C15 isoprenoids (sesquiterpenes) > PR010374 Pentalenane sesquiterpenoids
* Phytochemical compounds > Terpenoids > Sesquiterpenoids (C15) > Humulenes

Cross-references
* PubChem: 135626405
* ChEBI: 181936
* LIPIDMAPS: LMPR0103740001
